Nogales2020 - Genome-scale metabolic network of Pseudomonas putida (iJN1462) (BioModels BIOMD0000001093): Transport reactions (part 6 of 7)
Organism: Pseudomonas putida
826 reactions and 461 genes.
The model assigns no subsystems; reactions are grouped by the KEGG pathway of their KEGG reaction, so a group may be only a fragment of its pathway.

reaction | equation | compartment | EC | gene rule | PMID
FACOAL140t2pp: Fatty-acid-CoA ligase (tetradecanoate transport via vectoral Co-A coupling) | ATP [cytosol] + CoA [cytosol] + H+ [periplasm] + Tetradecanoate (n-C14:0) [periplasm] -> AMP [cytosol] + H+ [cytosol] + Diphosphate [cytosol] + Tetradecanoyl-CoA (n-C14:0CoA) [cytosol] | several | - | (fadD-I [PP_4549] or fadD-II [PP_4550]) or PP_2213 | -
TTDCEAtexi: Tetradecenoate transport via facilitated irreversible diffusion (extracellular to periplasm) | Tetradecenoate (n-C14:1) [extracellular space] -> Tetradecenoate (n-C14:1) [periplasm] | several | - | PP_1689 | -
FACOAL141t2pp: Fatty-acid-CoA ligase (tetradecenoate transport via vectoral Co-A coupling) | ATP [cytosol] + CoA [cytosol] + H+ [periplasm] + Tetradecenoate (n-C14:1) [periplasm] -> AMP [cytosol] + H+ [cytosol] + Diphosphate [cytosol] + Tetradecenoyl-CoA (n-C14:1CoA) [cytosol] | several | - | (fadD-I [PP_4549] or fadD-II [PP_4550]) or PP_2213 | -
TUNGStex: Tungstate transport via diffusion (extracellular to periplasm) | Tungstate [extracellular space] <-> Tungstate [periplasm] | several | - | - | -
TUNGSabcpp: Tungstate transport via ABC system (periplasm) | ATP [cytosol] + H2O [cytosol] + Tungstate [periplasm] -> ADP [cytosol] + H+ [cytosol] + Phosphate [cytosol] + Tungstate [cytosol] | several | 3.6.3.55 | modA [PP_3828] and modB [PP_3829] and modC [PP_3830] | -
TYRtex: L-tyrosine transport via diffusion (extracellular to periplasm) | L-Tyrosine [extracellular space] <-> L-Tyrosine [periplasm] | several | - | opdT-II [PP_3630] | -
TYRt2rpp: L-tyrosine reversible transport via proton symport (periplasm) | H+ [periplasm] + L-Tyrosine [periplasm] <-> H+ [cytosol] + L-Tyrosine [cytosol] | several | - | yhhS [PP_4492] or aroP-II [PP_4495] or aroP-I [PP_0927] | -
UDCPPtppi: Undecaprenyl phosphate transport (cytoplasm to periplasm) | Undecaprenyl phosphate [periplasm] -> Undecaprenyl phosphate [cytosol] | several | - | - | -
URAtex: Uracil transport via diffusion (extracellular to periplasm) | Uracil [extracellular space] <-> Uracil [periplasm] | several | - | - | -
URAt2pp: Uracil transport in via proton symport (periplasm) | H+ [periplasm] + Uracil [periplasm] -> H+ [cytosol] + Uracil [cytosol] | several | - | uraA [PP_0745] or uacT [PP_4290] or xanP [PP_3992] or PP_4643 | -
UREAtex: Urea transport via diffusion (extracellular to periplasm) | Urea [extracellular space] <-> Urea [periplasm] | several | - | - | -
UREA2t2pp: Urea reversible transport via proton symport  2 H | 2 H+ [periplasm] + Urea [periplasm] -> 2 H+ [cytosol] + Urea [cytosol] | several | - | PP_4302 | -
UREAtpp: Urea transport via facilitate diffusion (periplasm) | Urea [periplasm] <-> Urea [cytosol] | several | - | glpF [PP_1076] | -
UREAabcpp: Urea transport via ABC system (periplasm) | ATP [cytosol] + H2O [cytosol] + Urea [periplasm] -> ADP [cytosol] + H+ [cytosol] + Phosphate [cytosol] + Urea [cytosol] | several | - | urtA [PP_4841] and urtB [PP_4842] and urtC [PP_4843] and urtD [PP_4844] and urtE [PP_4845] | -
URItex: Uridine transport via diffusion (extracellular to periplasm) | Uridine [extracellular space] <-> Uridine [periplasm] | several | - | PP_4291 or PP_4293 | -
URIt2pp: Uridine transport in via proton symport (periplasm) | H+ [periplasm] + Uridine [periplasm] <-> H+ [cytosol] + Uridine [cytosol] | several | - | - | -
VACCtex: Vacenic acid  transport via  extracellular to periplasm | Vaccenic acid [extracellular space] -> Vaccenic acid [periplasm] | several | - | PP_1689 | -
FACOAL181d11tpp: Fatty acid CoA ligase  octadecenoate transport via vectoral Co A coupling | ATP [cytosol] + CoA [cytosol] + H+ [periplasm] + Vaccenic acid [periplasm] -> AMP [cytosol] + H+ [cytosol] + Diphosphate [cytosol] + Vaccenyl coenzyme A [cytosol] | several | - | (fadD-I [PP_4549] or fadD-II [PP_4550]) or PP_2213 | -
VALtex: L-valine transport via diffusion (extracellular to periplasm) | L-Valine [extracellular space] <-> L-Valine [periplasm] | several | - | - | -
VALabcpp: L-valine transport via ABC system (periplasm) | ATP [cytosol] + H2O [cytosol] + L-Valine [periplasm] -> ADP [cytosol] + H+ [cytosol] + Phosphate [cytosol] + L-Valine [cytosol] | several | - | (livF-I [PP_1137] and livG [PP_1138] and livM [PP_1139] and livH [PP_1140] and livK [PP_1141]) or (livF-II [PP_4863] and braF [PP_4864] and braD [PP_4866] and PP_4867 and braE [PP_4865]) or (livF-I [PP_1137] and livG [PP_1138] and livM [PP_1139] and livH [PP_1140] and livK [PP_1141]) or (yhdW [PP_1297] and yhdY [PP_1299] and yhdZ [PP_1300] and yhdX [PP_1298]) | -
VALt2rpp: L-valine reversible transport via proton symport (periplasm) | H+ [periplasm] + L-Valine [periplasm] <-> H+ [cytosol] + L-Valine [cytosol] | several | - | brnQ [PP_4184] | -
VANLNtex: Vanillin transport via diffusion  extracellular to periplasm | Vanillin [extracellular space] <-> Vanillin [periplasm] | several | - | galP-IV [PP_3739] | -
VNLNpp: Vanillinproton symport transport | H+ [periplasm] + Vanillin [periplasm] <-> H+ [cytosol] + Vanillin [cytosol] | several | - | PP_3740 | -
VANLTtex: Vanillate transport via diffusion  extracellular to periplasm | Vanillate [extracellular space] <-> Vanillate [periplasm] | several | - | galP-IV [PP_3739] or galP-II [PP_1383] | -
VANKpp: Vanillateproton symport transport | H+ [periplasm] + Vanillate [periplasm] <-> H+ [cytosol] + Vanillate [cytosol] | several | - | PP_3740 | -
XANtex: Xanthine transport via diffusion (extracellular to periplasm) | Xanthine [extracellular space] <-> Xanthine [periplasm] | several | - | - | -
XANt2pp: Xanthine transport in via proton symport (periplasm) | H+ [periplasm] + Xanthine [periplasm] -> H+ [cytosol] + Xanthine [cytosol] | several | - | xanP [PP_3992] or uraA [PP_0745] or uacT [PP_4290] or PP_4643 | -
TAURabc: Taurine transport via ABC system | ATP [cytosol] + H2O [cytosol] + Taurine [extracellular space] -> ADP [cytosol] + H+ [cytosol] + Phosphate [cytosol] + Taurine [cytosol] | several | 3.6.3.36 | tauB-I [PP_0209] or tauB-II [PP_0232] | -
PIabc: Phosphate transport via ABC system | ATP [cytosol] + H2O [cytosol] + Phosphate [extracellular space] -> ADP [cytosol] + H+ [cytosol] + 2 Phosphate [cytosol] | several | 3.6.3.27 | pstB-I [PP_2659] or pstB-II [PP_5326] | -
PTRCabc: Putrescine transport via ABC system | ATP [cytosol] + H2O [cytosol] + Putrescine [extracellular space] -> ADP [cytosol] + H+ [cytosol] + Phosphate [cytosol] + Putrescine [cytosol] | several | 3.6.3.31 | PP_0411 or ydcT [PP_1484] or PP_1722 or PP_3817 or spuF [PP_5179] | -
MOBDabc: Molybdate transport via ABC system | ATP [cytosol] + H2O [cytosol] + Molybdate [extracellular space] -> ADP [cytosol] + H+ [cytosol] + Molybdate [cytosol] + Phosphate [cytosol] | several | 3.6.3.29 | modC [PP_3830] | -
SULabc: Sulfate transport via ABC system | ATP [cytosol] + H2O [cytosol] + Sulfate [extracellular space] -> ADP [cytosol] + H+ [cytosol] + Phosphate [cytosol] + Sulfate [cytosol] | several | 3.6.3.25 | cysA [PP_5168] or fbpC [PP_5137] | -
3PEPTabcpp: Tripeptide (LalaDgluMdap) transport via ABC system (periplasm) | L-alanine-D-glutamate-meso-2,6-diaminoheptanedioate [periplasm] + ATP [cytosol] + H2O [cytosol] -> L-alanine-D-glutamate-meso-2,6-diaminoheptanedioate [cytosol] + ADP [cytosol] + H+ [cytosol] + Phosphate [cytosol] | several | - | yejA [PP_4147] or PP_4148 or PP_4149 or yejF [PP_4150] | -
4HPTNtex: 4 Hydroxypentanoate transport via diffusion | 4 Hydroxypentanoate [extracellular space] <-> 4 Hydroxypentanoate [periplasm] | several | - | - | -
4HPTNtpp: 4 Hydroxypentanoate transport via Na symport | 4 Hydroxypentanoate [periplasm] + Sodium [periplasm] -> 4 Hydroxypentanoate [cytosol] + Sodium [cytosol] | several | - | PP_2796 and actP-II [PP_2797] | -
4OXPTNtex: 4 Oxopentanoate transport via diffusion | 4 Oxopentanoate [extracellular space] <-> 4 Oxopentanoate [periplasm] | several | - | - | -
4OXPTNtpp: 4 Oxopentanoate transport via Na symport | 4 Oxopentanoate [periplasm] + Sodium [periplasm] -> 4 Oxopentanoate [cytosol] + Sodium [cytosol] | several | - | PP_2796 and actP-II [PP_2797] | -
4PEPTabcpp: Tetrapeptide (LalaDgluMdapDala) transport via ABC system (periplasm) | L-alanine-D-glutamate-meso-2,6-diaminoheptanedioate-D-alanine [periplasm] + ATP [cytosol] + H2O [cytosol] -> L-alanine-D-glutamate-meso-2,6-diaminoheptanedioate-D-alanine [cytosol] + ADP [cytosol] + H+ [cytosol] + Phosphate [cytosol] | several | - | yejA [PP_4147] or PP_4148 or PP_4149 or yejF [PP_4150] | -
ACMTSOXINtex: N Acetylmethionine sulfoximine transport periplasm | N Acetylmethionine sulfoximine [extracellular space] <-> N Acetylmethionine sulfoximine [periplasm] | several | - | - | -
ACMTSOXINtpp: N Acetylmethionine sulfoximine transport citoplasm | N Acetylmethionine sulfoximine [periplasm] <-> N Acetylmethionine sulfoximine [cytosol] | several | - | - | -
ACPHPHITRNtex: N Acetylphosphinothricin transport periplasm | N Acetylphosphinothricin [extracellular space] <-> N Acetylphosphinothricin [periplasm] | several | - | - | -
ACPHPHITRNtpp: N Acetylphosphinothricin transport citoplasm | N Acetylphosphinothricin [periplasm] <-> N Acetylphosphinothricin [cytosol] | several | - | - | -
D2ONEtex: D2ONE transport via diffusion extracellular to periplasm | 2 Decanone [extracellular space] <-> 2 Decanone [periplasm] | several | - | - | -
D2ONEtpp: D2ONE transport via diffusion periplasm | 2 Decanone [periplasm] <-> 2 Decanone [cytosol] | several | - | - | -
D3ONEtex: D3ONE transport via diffusion extracellular to periplasm | 3 Decanone [extracellular space] <-> 3 Decanone [periplasm] | several | - | - | -
D3ONEtpp: D3ONE transport via diffusion periplasm | 3 Decanone [periplasm] <-> 3 Decanone [cytosol] | several | - | - | -
D4ONEtex: D4ONE transport via diffusion extracellular to periplasm | 4 Decanone [extracellular space] <-> 4 Decanone [periplasm] | several | - | - | -
D4ONEtpp: D4ONE transport via diffusion periplasm | 4 Decanone [periplasm] <-> 4 Decanone [cytosol] | several | - | - | -
MTSOXINtex: Methionine sulfoximine transport periplasm | Methionine sulfoximine [extracellular space] <-> Methionine sulfoximine [periplasm] | several | - | - | -
MTSOXINtpp: Methionine sulfoximine transport citoplasm | Methionine sulfoximine [periplasm] <-> Methionine sulfoximine [cytosol] | several | - | - | -
N2ONEtex: N2ONE transport via diffusion extracellular to periplasm | 2 Nonanone [extracellular space] <-> 2 Nonanone [periplasm] | several | - | - | -
N2ONEtpp: N2ONE transport via diffusion periplasm | 2 Nonanone [periplasm] <-> 2 Nonanone [cytosol] | several | - | - | -
PPTRNtex: L Phosphinothricin transport periplasm | L Phosphinothricin [extracellular space] <-> L Phosphinothricin [periplasm] | several | - | - | -
PPTRNtpp: L Phosphinothricin transport citoplasm | L Phosphinothricin [periplasm] <-> L Phosphinothricin [cytosol] | several | - | - | -
UND2ONEtex: UND2ONE transport via diffusion extracellular to periplasm | 2 Undecanone [extracellular space] <-> 2 Undecanone [periplasm] | several | - | - | -
UND2ONEtpp: UND2ONE transport via diffusion periplasm | 2 Undecanone [periplasm] <-> 2 Undecanone [cytosol] | several | - | - | -
5APTNtex: D amino valeric acid transport via diffusion  extracellular to periplasm | 5-Aminopentanoate [extracellular space] <-> 5-Aminopentanoate [periplasm] | several | - | - | -
5APTNabcpp: D amino valeric acid transport via ABC system  periplasm | 5-Aminopentanoate [periplasm] + ATP [cytosol] + H2O [cytosol] -> 5-Aminopentanoate [cytosol] + ADP [cytosol] + H+ [cytosol] + Phosphate [cytosol] | several | - | livF-I [PP_1137] and livG [PP_1138] and livM [PP_1139] and livH [PP_1140] and livK [PP_1141] | -
5OXPROtex: L oxoproline transport via diffusion  extracellular | 5-Oxoproline [extracellular space] <-> 5-Oxoproline [periplasm] | several | - | - | -
5OXPROabcpp: L oxoproline transport via ABC system | 5-Oxoproline [periplasm] + ATP [cytosol] + H2O [cytosol] -> 5-Oxoproline [cytosol] + ADP [cytosol] + H+ [cytosol] + Phosphate [cytosol] | several | - | - | -
6ATHAtexi: 6 acetylthiohexanoic acid transport via diffusion  extracellular to periplasm | 6 acetylthiohexanoic acid [extracellular space] -> 6 acetylthiohexanoic acid [periplasm] | several | - | PP_1689 | -
FACOALT60t2pp: Fatty acid  CoA ligase  6 acetylthiohexanoate transport via vectoral Co A coupling | 6 acetylthiohexanoic acid [periplasm] + ATP [cytosol] + CoA [cytosol] + H+ [periplasm] -> 6 Acetylthiohexanoyl CoA [cytosol] + AMP [cytosol] + H+ [cytosol] + Diphosphate [cytosol] | several | - | (fadD-I [PP_4549] or fadD-II [PP_4550]) or PP_2213 | -
6HNACtex: Nicotinic acid transport | 6-Hydroxynicotinate [extracellular space] <-> 6-Hydroxynicotinate [periplasm] | several | - | nicP-II [PP_3939] | -
6HNACt1pp: 6 Hydroxy Nicotinic acid transport via proton symport  periplasm | 6-Hydroxynicotinate [periplasm] + H+ [periplasm] <-> 6-Hydroxynicotinate [cytosol] + H+ [cytosol] | several | - | nicT [PP_3940] | -
ABUTtex: 4-aminobutyrate transport via diffusion (extracellular to periplasm) | 4-Aminobutanoate [extracellular space] <-> 4-Aminobutanoate [periplasm] | several | - | - | -
ABUTt2pp: 4-aminobutyrate transport in via proton symport (periplasm) | 4-Aminobutanoate [periplasm] + H+ [periplasm] -> 4-Aminobutanoate [cytosol] + H+ [cytosol] | several | - | gabP-IV [PP_4106] or gabP-II [PP_2543] or gabP-III [PP_2911] or gabP-V [PP_4756] | -
4ABUTabcpp: GABA transport via ABC system  periplasm | 4-Aminobutanoate [periplasm] + ATP [cytosol] + H2O [cytosol] -> 4-Aminobutanoate [cytosol] + ADP [cytosol] + H+ [cytosol] + Phosphate [cytosol] | several | - | PP_3814 and PP_3815 and PP_3816 and PP_3817 | -
ACACtex: Acetoacetate transport via diffusion (extracellular to periplasm) | Acetoacetate [extracellular space] <-> Acetoacetate [periplasm] | several | - | - | -
ACACt2pp: Acetoacetate transport via proton symport  (periplasm) | Acetoacetate [periplasm] + H+ [periplasm] <-> Acetoacetate [cytosol] + H+ [cytosol] | several | - | PP_3124 | -
ACALDtex: Acetaldehyde transport via diffusion (extracellular to periplasm) | Acetaldehyde [extracellular space] <-> Acetaldehyde [periplasm] | several | - | - | -
ACALDtpp: Acetaldehyde reversible transport (periplasm) | Acetaldehyde [periplasm] <-> Acetaldehyde [cytosol] | several | - | - | -
ACTNtex: Acetoin transpor  external | R Acetoin [extracellular space] <-> R Acetoin [periplasm] | several | - | - | -
ACTNtpp: R  acetoin transport via proton symport  periplasm | R Acetoin [periplasm] + H+ [periplasm] -> R Acetoin [cytosol] + H+ [cytosol] | several | - | - | -
ACtex: Acetate transport via diffusion (extracellular to periplasm) | Acetate [extracellular space] <-> Acetate [periplasm] | several | - | - | -
ACt2rpp: Acetate reversible transport via proton symport (periplasm) | Acetate [periplasm] + H+ [periplasm] <-> Acetate [cytosol] + H+ [cytosol] | several | - | - | -
ACt4pp: Na+/Acetate symport (periplasm) | Acetate [periplasm] + Sodium [periplasm] -> Acetate [cytosol] + Sodium [cytosol] | several | - | actP-I [PP_1743] | -
ACt5pp: Acetate transport in via proton symport | Acetate [periplasm] + 2 H+ [periplasm] -> Acetate [cytosol] + 2 H+ [cytosol] | several | - | dctA-I [PP_1188] | -
ADEtex: Adenine transport via diffusion (extracellular to periplasm) | Adenine [extracellular space] <-> Adenine [periplasm] | several | - | - | -
ADEt2rpp: Adenine transport via proton symport (reversible) (periplasm) | Adenine [periplasm] + H+ [periplasm] <-> Adenine [cytosol] + H+ [cytosol] | several | - | purP [PP_4653] | -
ADNtex: Adenosine transport via diffusion (extracellular to periplasm) | Adenosine [extracellular space] <-> Adenosine [periplasm] | several | - | PP_4291 or PP_4293 | -
ADOCBLtonex: Adenosylcobalimin transport via ton system (extermal) | Adenosylcobalamin [extracellular space] + H+ [periplasm] -> Adenosylcobalamin [periplasm] + H+ [cytosol] | several | - | PP_0525 and (exbB [PP_5306] and exbD [PP_5307] and tonB [PP_5308]) | -
ADOCBLabcpp: Adenosylcobalamin transport via ABC system (periplasm) | Adenosylcobalamin [periplasm] + ATP [cytosol] + H2O [cytosol] -> Adenosylcobalamin [cytosol] + ADP [cytosol] + H+ [cytosol] + Phosphate [cytosol] | several | - | (PP_0524 and hmuV [PP_4687] and PP_4688) or (PP_0524 and PP_2417 and PP_2416) | -
AEPtex: AEP transport via diffusion extracellular to periplasm | 2-Aminoethylphosphonate [extracellular space] <-> 2-Aminoethylphosphonate [periplasm] | several | - | - | -
AEPabcpp: AEP transport via ABC system periplasm | 2-Aminoethylphosphonate [periplasm] + ATP [cytosol] + H2O [cytosol] -> 2-Aminoethylphosphonate [cytosol] + ADP [cytosol] + H+ [cytosol] + Phosphate [cytosol] | several | - | (phnC [PP_0825] and ptxB [PP_0824] and phnE [PP_0826] and ptxC [PP_0827]) or (PP_5135 and fbpC [PP_5137] and PP_5136) | -
AGM3Pt2pp: GlcNAc-anhMurNAc tripeptide transport in via proton symport (periplasm) | N-Acetyl-D-glucosamine(anhydrous)N-Acetylmuramyl-tripeptide [periplasm] + H+ [periplasm] -> N-Acetyl-D-glucosamine(anhydrous)N-Acetylmuramyl-tripeptide [cytosol] + H+ [cytosol] | several | - | ampG [PP_1355] | -
AGM4Pt2pp: GlcNAc-anhMurNAc tetrapeptide transport in via proton symport (periplasm) | N-Acetyl-D-glucosamine(anhydrous)N-Acetylmuramyl-tetrapeptide [periplasm] + H+ [periplasm] -> N-Acetyl-D-glucosamine(anhydrous)N-Acetylmuramyl-tetrapeptide [cytosol] + H+ [cytosol] | several | - | ampG [PP_1355] | -
AGMt2pp: GlcNAc-anhMurNAc transport in via proton symport (periplasm) | N-Acetyl-D-glucosamine(anhydrous)N-Acetylmuramic acid [periplasm] + H+ [periplasm] -> N-Acetyl-D-glucosamine(anhydrous)N-Acetylmuramic acid [cytosol] + H+ [cytosol] | several | - | ampG [PP_1355] | -
AGMtex: Agmatine transport via diffusion (extracellular to periplasm) | Agmatine [extracellular space] <-> Agmatine [periplasm] | several | - | - | -
AGMabcpp: Agmatine transport via ABC system  periplasm | Agmatine [periplasm] + ATP [cytosol] + H2O [cytosol] -> ADP [cytosol] + Agmatine [cytosol] + H+ [cytosol] + Phosphate [cytosol] | several | - | - | -
AKGtex: Alpha-ketoglutarate transport via diffusion (extracellular to periplasm) | 2-Oxoglutarate [extracellular space] <-> 2-Oxoglutarate [periplasm] | several | - | - | -
AKGt2rpp: 2-oxoglutarate reversible transport via symport (periplasm) | 2-Oxoglutarate [periplasm] + H+ [periplasm] <-> 2-Oxoglutarate [cytosol] + H+ [cytosol] | several | - | kgtP [PP_1400] | -
ALAALAtex: D-alanyl-D-alanine (DalaDala) transport via diffusion (extracellular to periplasm) | D-Alanyl-D-alanine [extracellular space] <-> D-Alanyl-D-alanine [periplasm] | several | - | opdP [PP_0883] | -
ALAALAabcpp: D-alanyl-D-alanine (DalaDala) transport via ABC system (periplasm) | D-Alanyl-D-alanine [periplasm] + ATP [cytosol] + H2O [cytosol] -> ADP [cytosol] + D-Alanyl-D-alanine [cytosol] + H+ [cytosol] + Phosphate [cytosol] | several | - | (dppA-I [PP_0882] or dppA-II [PP_0884] or dppA-III [PP_0885]) and dppB [PP_0881] and dppC [PP_0880] and dppD [PP_0879] and dppF [PP_0878] | -
ALAHIStex: L Alaninylhistidine transport via diffusion  extracellular to periplasm | L alaninylhistidine [extracellular space] <-> L alaninylhistidine [periplasm] | several | - | opdP [PP_0883] | -
ALAHISabcpp: L Alaninylhistidine  Ala His  transport via ABC system  periplasm | L alaninylhistidine [periplasm] + ATP [cytosol] + H2O [cytosol] -> ADP [cytosol] + L alaninylhistidine [cytosol] + H+ [cytosol] + Phosphate [cytosol] | several | - | (dppA-I [PP_0882] or dppA-II [PP_0884] or dppA-III [PP_0885]) and dppB [PP_0881] and dppC [PP_0880] and dppD [PP_0879] and dppF [PP_0878] | -
ALALEUtex: L Alaninylleucine transport via diffusion  extracellular to periplasm | L alaninylleucine [extracellular space] <-> L alaninylleucine [periplasm] | several | - | opdP [PP_0883] | -
ALALEUabcpp: L Alaninylleucine  Ala Leu  transport via ABC system  periplasm | L alaninylleucine [periplasm] + ATP [cytosol] + H2O [cytosol] -> ADP [cytosol] + L alaninylleucine [cytosol] + H+ [cytosol] + Phosphate [cytosol] | several | - | (dppA-I [PP_0882] or dppA-II [PP_0884] or dppA-III [PP_0885]) and dppB [PP_0881] and dppC [PP_0880] and dppD [PP_0879] and dppF [PP_0878] | -
ALATHRtex: L Alaninylthreonine transport via diffusion  extracellular to periplasm | L alaninylthreonine [extracellular space] <-> L alaninylthreonine [periplasm] | several | - | opdP [PP_0883] | -
ALATHRabcpp: L Alaninylthreonine  Ala thr  transport via ABC system  periplasm | L alaninylthreonine [periplasm] + ATP [cytosol] + H2O [cytosol] -> ADP [cytosol] + L alaninylthreonine [cytosol] + H+ [cytosol] + Phosphate [cytosol] | several | - | (dppA-I [PP_0882] or dppA-II [PP_0884] or dppA-III [PP_0885]) and dppB [PP_0881] and dppC [PP_0880] and dppD [PP_0879] and dppF [PP_0878] | -
ALATRPtex: L Alaninyltryptophan transport via diffusion  extracellular to periplasm | L alaninyltryptophan [extracellular space] <-> L alaninyltryptophan [periplasm] | several | - | opdP [PP_0883] | -
ALATRPabcpp: L Alaninyltryptophan  Ala Trp  transport via ABC system  periplasm | L alaninyltryptophan [periplasm] + ATP [cytosol] + H2O [cytosol] -> ADP [cytosol] + L alaninyltryptophan [cytosol] + H+ [cytosol] + Phosphate [cytosol] | several | - | (dppA-I [PP_0882] or dppA-II [PP_0884] or dppA-III [PP_0885]) and dppB [PP_0881] and dppC [PP_0880] and dppD [PP_0879] and dppF [PP_0878] | -
ALAtex: L-alanine transport via diffusion (extracellular to periplasm) | L-Alanine [extracellular space] <-> L-Alanine [periplasm] | several | - | - | -
ALAabcpp: L-alanine transport via ABC system (periplasm) | L-Alanine [periplasm] + ATP [cytosol] + H2O [cytosol] -> ADP [cytosol] + L-Alanine [cytosol] + H+ [cytosol] + Phosphate [cytosol] | several | - | livF-I [PP_1137] and livG [PP_1138] and livM [PP_1139] and livH [PP_1140] and livK [PP_1141] | -
ALAt2pp: L-alanine transport in via proton symport (periplasm) | L-Alanine [periplasm] + H+ [periplasm] -> L-Alanine [cytosol] + H+ [cytosol] | several | - | cycA [PP_4840] | -
ALAt4pp: L-alanine transport in via sodium symport (periplasm) | L-Alanine [periplasm] + Sodium [periplasm] -> L-Alanine [cytosol] + Sodium [cytosol] | several | - | PP_0496 | -
ASPtex: L-aspartate transport via diffusion (extracellular to periplasm) | L-Aspartate [extracellular space] <-> L-Aspartate [periplasm] | several | - | - | -
ASPabcpp: L-aspartate transport via ABC system (periplasm) | L-Aspartate [periplasm] + ATP [cytosol] + H2O [cytosol] -> ADP [cytosol] + L-Aspartate [cytosol] + H+ [cytosol] + Phosphate [cytosol] | several | 3.6.3.21 | (yhdW [PP_1297] and yhdY [PP_1299] and yhdZ [PP_1300] and yhdX [PP_1298]) or (gltI [PP_1071] and gltJ [PP_1070] and gltL [PP_1068] and gltK [PP_1069]) | -
ASPt2pp: L-aspartate transport in via proton symport (periplasm) | L-Aspartate [periplasm] + H+ [periplasm] -> L-Aspartate [cytosol] + H+ [cytosol] | several | - | gltP [PP_0137] | -
ATPS4rpp: ATP synthase (four protons for one ATP) (periplasm) | ADP [cytosol] + 4 H+ [periplasm] + Phosphate [cytosol] <-> ATP [cytosol] + H2O [cytosol] + 3 H+ [cytosol] | several | 3.6.3.14 | (atpF [PP_5417] and atpE [PP_5418] and atpB [PP_5419]) and (atpC [PP_5412] and atpD [PP_5413] and atpG [PP_5414] and atpA [PP_5415] and atpH [PP_5416]) and atpI [PP_5420] | -
BALAALAtex: Beta alanyl L alanine transport via diffusion  extracellular to periplasm | Beta alanylL alanine [extracellular space] <-> Beta alanylL alanine [periplasm] | several | - | opdP [PP_0883] | -
BALAALAabcpp: Beta alanyl L alanine transport via ABC system  periplasm | ATP [cytosol] + Beta alanylL alanine [periplasm] + H2O [cytosol] -> ADP [cytosol] + Beta alanylL alanine [cytosol] + H+ [cytosol] + Phosphate [cytosol] | several | - | (dppA-I [PP_0882] or dppA-II [PP_0884] or dppA-III [PP_0885]) and dppB [PP_0881] and dppC [PP_0880] and dppD [PP_0879] and dppF [PP_0878] | -
BALABALAtex: Beta alanyl beta alanine transport via diffusion  extracellular to periplasm | Beta alanyl beta alanine [extracellular space] <-> Beta alanyl beta alanine [periplasm] | several | - | opdP [PP_0883] | -
BALABALAabcpp: Beta alanyl beta alanine transport via ABC system  periplasm | ATP [cytosol] + Beta alanyl beta alanine [periplasm] + H2O [cytosol] -> ADP [cytosol] + Beta alanyl beta alanine [cytosol] + H+ [cytosol] + Phosphate [cytosol] | several | - | (dppA-I [PP_0882] or dppA-II [PP_0884] or dppA-III [PP_0885]) and dppB [PP_0881] and dppC [PP_0880] and dppD [PP_0879] and dppF [PP_0878] | -
BALAGLYtex: Beta alanyl L glycine transport via diffusion  extracellular to periplasm | Beta alanylL glycine [extracellular space] <-> Beta alanylL glycine [periplasm] | several | - | opdP [PP_0883] | -
BALAGLYabcpp: Beta alanyl L glycine transport via ABC system  periplasm | ATP [cytosol] + Beta alanylL glycine [periplasm] + H2O [cytosol] -> ADP [cytosol] + Beta alanylL glycine [cytosol] + H+ [cytosol] + Phosphate [cytosol] | several | - | (dppA-I [PP_0882] or dppA-II [PP_0884] or dppA-III [PP_0885]) and dppB [PP_0881] and dppC [PP_0880] and dppD [PP_0879] and dppF [PP_0878] | -
BALALEUtex: L Histidinylglycine transport via diffusion  extracellular to periplasm | Beta alanylL leucine [extracellular space] <-> Beta alanylL leucine [periplasm] | several | - | opdP [PP_0883] | -
BALALEUabcpp: Beta alanyl L leucine transport via ABC system  periplasm | ATP [cytosol] + Beta alanylL leucine [periplasm] + H2O [cytosol] -> ADP [cytosol] + Beta alanylL leucine [cytosol] + H+ [cytosol] + Phosphate [cytosol] | several | - | (dppA-I [PP_0882] or dppA-II [PP_0884] or dppA-III [PP_0885]) and dppB [PP_0881] and dppC [PP_0880] and dppD [PP_0879] and dppF [PP_0878] | -
BALAtex: Beta-alanine transport via diffusion (extracellular to periplasm) | Beta-Alanine [extracellular space] <-> Beta-Alanine [periplasm] | several | - | - | -
BALAt2pp: Beta-alanine transport in via proton symport (periplasm) | Beta-Alanine [periplasm] + H+ [periplasm] -> Beta-Alanine [cytosol] + H+ [cytosol] | several | - | cycA [PP_4840] or gabP-I [PP_0284] | -
BHBtpp: Transport of (r)-3-hydroxybutanoate [extraorganism-cytosol](passive) | (R)-3-Hydroxybutanoate [periplasm] + H+ [periplasm] -> (R)-3-Hydroxybutanoate [cytosol] + H+ [cytosol] | several | - | bhbP [PP_3074] | -
BILIVERDtex: Biliverdin transport via diffusion  extracellular to periplasm | Biliverdin cytosol [extracellular space] <-> Biliverdin cytosol [periplasm] | several | - | - | -
BILIVERDtpp: Biliverdin transport via diffusion  periplasm to cytoplasm | Biliverdin cytosol [periplasm] <-> Biliverdin cytosol [cytosol] | several | - | - | -
BLAMDtex: Beta Alaninamide transport via diffusion  extracellular to periplasm | Beta Alaninamide [extracellular space] <-> Beta Alaninamide [periplasm] | several | - | opdP [PP_0883] | -
BLAMDabcpp: Beta alanyl L alanine transport via ABC system  periplasm | ATP [cytosol] + Beta Alaninamide [periplasm] + H2O [cytosol] -> ADP [cytosol] + Beta Alaninamide [cytosol] + H+ [cytosol] + Phosphate [cytosol] | several | - | (dppA-I [PP_0882] or dppA-II [PP_0884] or dppA-III [PP_0885]) and dppB [PP_0881] and dppC [PP_0880] and dppD [PP_0879] and dppF [PP_0878] | -